Pathway figure: Activation of AMP-activated protein kinase in the liver: a new strategy for the management of metabolic hepatic disorders
Paper: Activation of AMP-activated protein kinase in the liver: a new strategy for the management of metabolic hepatic disorders. Benoit Viollet, et al. J Physiol. 2006 Jul 1;574(Pt 1):41-53. PMC1817784, F2
Possible Homo sapiens genes, matched automatically to the figure's text: TSC2, TSC1, RHEB, MTOR, EEF2K

Caption: A, both insulin and amino acids stimulate the mTOR/p70S6K pathway to promote protein synthesis. Insulin, by activating the phosphatidylinositol-3-kinase/protein kinase B pathway, inhibits TSC2, and so, via the activation of Rheb, induces mTOR activation. On the other hand, the pathway used by amino acids like leucine or glutamine to activate the mTOR pathway is still not well defined. Once activated, mTOR, with the participation of Raptor, is able to phosphorylate 4EBP-1 and p70S6K. B, activated AMPK is able to phosphorylate and activate both TSC2 and eEF2K. Moreover, AMPK can inactivate directly mTOR. GEF: guanylate exchange factor.
